Pathway figure: Multifaceted functions of (AMPs): (A) Depiction of the signaling pathway involved in Gram-negative bacteria-induced infection caused by lipopolysaccharides (LPS)
Paper: Shaping the Future of Antimicrobial Therapy: Harnessing the Power of Antimicrobial Peptides in Biomedical Applications. Amit Kumar Tripathi, et al. J Funct Biomater. 2023 Nov;14(11). PMC10672284, F1
Candidate Homo sapiens genes, from OCR of the figure and alias matching: LBP, MYD88, IRAK4, TNF, TIRAP

Caption: Multifaceted functions of (AMPs): (A) Depiction of the signaling pathway involved in Gram-negative bacteria-induced infection caused by lipopolysaccharides (LPS). (B) AMPs bind directly to LPS, leading to the inhibition of LPs-mediated inflammation. (C) Cationic AMPs bind to the negatively charged phosphatidyl serine (PS) heads on cancer cell membranes
